EC 4.6.1.1: adenylate cyclase (BRENDA) (part 22 of 25)
Reaction: ATP = 3',5'-cyclic AMP + diphosphate

Cloning (continued):
- expression of isozyme ACVI in Spodoptera frugiperda Sf9 cell membranes, with a combination of four recombinant baculoviruses individually encoding the dopamine D1 receptor, G-protein alphaS-subunit, G-protein beta1gamma2 subunit dimer, and adenylyl cyclase type VI, ACVI. The recovered budded virus fraction produces cAMP in response to the stimulation with dopamine. Co-expression of all three G-protein subunits inaddition to receptor and ACVI led to amaximal response. Budded virusses co-expressingthel proteins also respond to dopamine agonists fenoldopam and SKF38393 and the antagonist flupenthixol, overview; Homo sapiens [Sakihama 2008]
- expression of isozyme ACVI with an AU1 tag, a 6-amino acid epitope DTYRY, in Rattus norvegicus myocytes using an adenoviral vector leading to increased phosphorylation of phospholamban independently of beta-adrenergic receptor stimulation, and to increased Akt activity, 5fold, and phosphorylation at both the Ser473 and Thr308 sites, but does not change the levels of Akt protein, phosphorylation of GSK alpha- and beta-isoforms is also increased by the gene transfer, overview; Mus musculus [Gao 2008a]
- expression of maltose binding protein-cyaC fusion protein in Escherichia coli; Rhizobium etli [Tellez-Sosa 2002]
- expression of Mus musculus isozyme ACVI with an AU1 tag, a 6-amino acid epitope DTYRY, in rat myocytes using an adenoviral vector leads to increases phosphorylation of phospholamban independently of beta-adrenergic receptor stimulation; Rattus norvegicus [Gao 2008a]
- expression of native and truncated CyaB1 as CyaB1-maltose binding protein fusion protein; Anabaena sp. [Tada 2001]
- expression of soluble AC in Escherichia coli; Rattus norvegicus [Tesmer 1999]
- expression of splice variant 3 in Xenopus laevis, expression of splice variants 1 and 3 in Dictyostelium; Plasmodium falciparum [Muhia 2003]
- expression of the N-terminally His-tagged catalytic domain of CyaC; Arthrospira platensis [Schlicker 2008]
- expression of transmembrane isozymes in HEK293T cells, expression of GST-tagged soluble isozyme; Homo sapiens [Schlicker 2008]
- expression of transmembrane isozymes in HEK293T cells, expression of His-tagged soluble isozyme; Rattus norvegicus [Schlicker 2008]
- expression of truncated gene in Escherichia coli; Bordetella pertussis [Munier 1991]
- gene Adcy1, DNA and amino acid sequence determination and analysis, expression analysis, genotyping; Mus musculus [Jackson 2009]
- gene Adcy7 encoding isozyme AC7; Homo sapiens [Jiang 2008]
- gene cyaA, DNA and amino acid sequence determination and analysis, genotyping and phylogenetic analysis of strains RB50 and 253, overview; Bordetella bronchiseptica [Buboltz 2008]
- gene sac1, DNA and amino acid sequence determination and analysis; Sordaria macrospora [Kamerewerd 2008]
- h5-HT6 pHTop CHODUKX-A2 cells transiently transfected with human Golf, Gs proteins and rat AC2, AC5 full-length isoforms; Rattus norvegicus [Nawoschik 2007]
- HEK-293 cells stably transfected with AC9; Homo sapiens [Antoni 2006]
- HEK-293 cells stably transfected with rat AC2 cDNA; Rattus norvegicus [Antoni 2006]
- HEK293 cells transiently transfected with pcDNA3 containing either GFP or Flag-tagged AC1, AC2 and AC5 or AC6 cDNA; Rattus norvegicus [Gros 2006]
- ligated into pGEM-T Easy vector and expanded in DH5alpha Escherichia coli; Homo sapiens [Schmid 2007]
- overexpression in Escherichia coli; Escherichia coli [Reddy 1989]
- overexpression of AC5 and AC6 in CHO cells co-transfected with A2bR in pCB6 expression vector along with AC5 and AC6 expression vectors; Cricetulus griseus [Kolachala 2006]
- overexpression of nine membrane-bound isozymes in COS7 cells in absence of the D1 receptor; Mus musculus [Mann 2008]
- overexpression of Rv1625c in Escherichia coli and expressed in mammalian cells; Mycobacterium tuberculosis [Shenoy 2006]
- overexpression of the histidine-tagged auto-inhibitory domain Rv1264N in Escherichia coli BL21(DE3)[pREP4] cells; Mycobacterium tuberculosis [Findeisen 2007]
- overexpression of untagged AC8 and C-terminally HA-tagged AC8 in HEK293 cells, co-expression of HA-tagged AC8, myc-tagged Orai1 and untagged STIM1 in membranes, and co-expression of CFP-tagged AC8, YFP-tagged STIM1 and myc-tagged Orai1 with co-localization at the plasma membrane; Rattus norvegicus [Martin 2009]
- polymorphism genotyping, and ADRB2 and ADCY6 gene interaction. The effect of ADRB2 on adhesion of erythrocytes in the sickle cell disease is different depending on the genotype of ADCY6. Sickle red cells from patients who were homozygous for either the G allele at single nucleotide polymorphism rs3730070 of ADCY6 demonstrate significantly increased adhesion to laminin compared to red cells from control patients, overview; Homo sapiens [Eyler 2008]
- subcloned into pQE30, fitted with an N-terminal MRGSH6GS dodecapeptide affinity tag and expressed in Escherichia coli M15 [pREP4] cells; Synechocystis sp. [Hammer 2006]
- the ADCY10 gene is located in the region linked to spinal bone mineral density; Homo sapiens [Ichikawa 2009]
- the putative catalytic domain (amino acids 217-463) as an N-terminal hexahistidine fusion is expressed in Escherichia coli M15[pREP4] cells; Pseudomonas aeruginosa [Fulcher 2010]
- the testis isozyme is located in the Sacytm1Lex locus, sAC transcripts in brain use an alternate start site than the testis isozyme transcripts; Rattus norvegicus [Farrell 2008b]
- transfection of Rattus norvegicus primary culutres of dentate granule cells; Euglena gracilis [Zhou 2016]
- transfection of Sf9 cell; Homo sapiens [Ritt 2016]
- transient expression of fluorescent EGFP-tagged AC6 truncation mutants, expression of isozyme AC6 in COS-7 cells, expressing caveolin-1, and in HEK-293 cells or cardiac fibroblasts isolated from caveolin-1 knock-out mice, localization of AC6 in lipid rafts in all cell types, association via the AC6 C-terminal domains, expression analysis, overview; Homo sapiens [Thangavel 2009]
- transient expression of tagged isozyme AC3 in HEK-PR1 cells, AC6 forms complexes with the IP3 R2 receptor; Homo sapiens [Tovey 2008]
- transient expression of tagged isozyme AC6 in HEK-PR1 cells; Homo sapiens [Tovey 2008]

Purification:
- ACV purified by gel filtration; Homo sapiens [Gao 2007]
- by gel filtration; Homo sapiens [Schmid 2007]
- by Ni-coupled beads; Rattus norvegicus [Wang 2007]
- catalytic domain and the holoenzyme purified to homogeneity by Ni2+ affinity chromatography; Mycobacterium tuberculosis [Abdel Motaal 2006]
- Co2+-NTA column chromatography; Beggiatoa sp. [Stierl 2011]
- comparison of procedures; Bordetella pertussis [Wolff 1980]
- constructs affinity purified on Ni2+ resin; Anabaena sp. [Linder 2007]
- DEAE cellulose column chromatography, gel filtration; Yersinia pestis [Gallagher 2011]
- DEAE-Sepharose column chromatography; Bordetella pertussis [Selwa 2014]
- different methods; Bos taurus [Wang 1991]
- full length Rv1264 protein purified to homogeneity; Mycobacterium tuberculosis [Shenoy 2006]
- full length Rv1625c protein purified to homogeneity; Mycobacterium tuberculosis [Shenoy 2006]
- glutathione Sepharose, column chromatography and Superdex G-25 gel filtration; Plasmodium falciparum [Salazar 2012]
- glutathione-Sepharose 4B resin column chromatography, Q-Sepharose column chromatography, and Talon resin column chromatography; Homo sapiens [Suryanarayana 2009]
- histidine-tagged auto-inhibitory domain Rv1264N, on nickel nitrilotriacetic acid/agarose column, to purity; Mycobacterium tuberculosis [Findeisen 2007]
- Ni-NTA affinity resin column chromatography; Pseudomonas aeruginosa [Fulcher 2010]
- Ni-NTA agarose column chromatography and Superose 12 gel filtration; Pseudomonas aeruginosa [Topal 2012]
- nickel affinity column chromatography and gel filtration; Homo sapiens [Kleinboelting 2014]
- non-His tagged native construct, on NiNTA resin and by gel filtration; Yersinia pestis [Smith 2006]
- partial; Medicago sativa, Alternaria solani, Bos taurus, Amylomyces rouxii, Rattus norvegicus, Meleagris gallopavo [Carricarte 1988, Jayaswal 1985, Yeager 1985, Wolff 1985, Cantore 1982, Kornblihtt 1981, Rodan 1980, Braun 1991, Venter 1974]
- partial purification; Bordetella pertussis [Kessin 1986]
- partially purified; Strongylocentrotus purpuratus [Beltran 2007]
- purification of truncated enzyme; Bordetella pertussis [Munier 1991]
- recombinant AC; Bordetella pertussis [Gallay 2004]
- recombinant AC expressed from synthetic AC gene PfAC526-884; Plasmodium falciparum [Weber 2003]
- recombinant adenylyl cyclase; Bos taurus, Mycobacterium tuberculosis [Tang 1991, Reddy 2001]
- recombinant C-terminal cytoplasmic domain of type II adenylyl cyclase; Rattus norvegicus [Hatley 2001]
- recombinant C-terminal domain; Arthrospira platensis [Kasahara 2001]
- recombinant CyaA; Bordetella pertussis [Lawrence 2002]
- recombinant cyaB1; Anabaena sp. [Kanacher 2002]
- recombinant cyaC; Rhizobium etli [Tellez-Sosa 2002]
- recombinant cytosolic catalytic domain; Mycobacterium tuberculosis [Shenoy 2003]
- recombinant cytosolic domain of type V adenylyl cyclase; Canis lupus familiaris [Hatley 2001]
- recombinant GRESAG4.1; Trypanosoma brucei [Bieger 2000]
- recombinant protein; Turneriella parva [Penzkofer 2015]
- recombinant sAC; Homo sapiens [Litvin 2003]
- recombinant soluble AC; Rattus norvegicus [Tesmer 1999]
- recombinant wild-type and mutant catalytic domain Cya2-446 from strain BL21(DE3) by nickel affinity chromatography; Escherichia coli [Linder 2008]
- soluble isozyme; Rattus norvegicus, Homo sapiens [Schlicker 2008]
- truncated His-tagged guanylyl cyclase; Catenaria anguillulae [Scheib 2018]

Application:
- 15 putative AC genes present; Mycobacterium tuberculosis [Linder 2006]
- AC8 acts as a low-pass filter for high-frequency Ca2+ events, enhancing the regulatory options available to this signalling pathway; Homo sapiens [Willoughby 2006]
- ACA has the same architecture as mammalian membrane-bound ACs, is essential for reacting to and production of cAMP. ACG is essential for germination. ACB is required for terminal maturation of spores; Dictyostelium discoideum [Linder 2006]
- ACIII is a marker for primary cilia throughout many regions of the adult mouse brain; Mus musculus [Bishop 2007]
- ACT enhances the adhesive functions of filamentous haemagglutinin and modifies the performance of the filamentous haemagglutinin heparin-inhibitable carbohydrate binding site; Bordetella pertussis [Perez Vidakovics 2006]
- Ca2+-stimulated AC regulates If via cAMP, modulation of the If pacemaker current; Cavia porcellus [Mattick 2007]
- CyaB1 is composed of two GAF domains, a PAS domain, a CHD and a single tetratricopeptide repeat; Nostoc sp. PCC 7120 = FACHB-418 [Linder 2006]
- CyaB2 is composed of two GAF domains, a PAS domain, a CHD and a single tetratricopeptide repeat; Nostoc sp. PCC 7120 = FACHB-418 [Linder 2006]
- CyaC consists of a receiver domain, two GAF domains, a histidine kinase domain, another receiver and a CHD; Nostoc sp. PCC 7120 = FACHB-418 [Linder 2006]
- Rv0386 shows both adenylyl and a guanylyl cyclase side-activity; Mycobacterium tuberculosis [Shenoy 2006]
- Rv1120c is a pseudogene in Mycobacterium tuberculosis; Mycobacterium tuberculosis [Shenoy 2006]
- Rv1264 plays a role in mycobacterial survival in the acidic environment of the pahgolysosome; Mycobacterium tuberculosis [Sinha 2007]
- Rv1318c has a HAMP domain; Mycobacterium tuberculosis [Shenoy 2006]
- Rv1319c has a HAMP domain; Mycobacterium tuberculosis [Shenoy 2006]
- Rv1320c has aHAMP domain; Mycobacterium tuberculosis [Shenoy 2006]
- Rv1625c has the highest sequence similarity with the mammalian enzymes; Mycobacterium tuberculosis [Shenoy 2006]
- Rv1647 adenylyl cyclase has a cyclase domain that is more closely related to fungal and protist cyclases; Mycobacterium tuberculosis [Shenoy 2006]
- Rv2212 gene has a domain composition identical to that of the AC isoform Rv1264, limited similarity of the N-termini, N-terminal domain of Rv2212 is not autoinhibitory as in Rv1264; Mycobacterium tuberculosis [Abdel Motaal 2006]
- Rv3645 has a HAMP domain; Mycobacterium tuberculosis [Shenoy 2006]
- activation of the HCO3-/sAC transduction pathway enhances both cftr gene and CFTR protein expression and appears to be a physiological mechanism whereby the cell adapts to variations in extracellular HCO3- concentration; Homo sapiens [Baudouin-Legros 2008]
- both sAC and tmACs participate in the sperm acrosome reaction and sperm motility; Strongylocentrotus purpuratus [Beltran 2007]
- can function as a ion channel; Paramecium sp. [Willoughby 2007]
- class IV AC fold is distinct from the previously described folds for class II and class III ACs; Yersinia pestis [Gallagher 2006]
- compartmentalization of cAMP signalling, cAMP levels change in discrete domains of the cell with discrete local consequences; Homo sapiens [Cooper 2006]
- construction of a fusion between Deinococcus radiodurans bacteriophytochrome linked to Synechocystis sp. guanylate/adenylate cyclase. The construct shows low dark-state activity and high dynamic range that outperforms previous optogenetic tools in vitro; Synechocystis sp. PCC 6803 [Etzl 2018]
- contains a GGDEF domain; Caulobacter vibrioides [Sinha 2007]
- endothelin-1 deficiency increases inner medullary collecting duct AC5/6 content, that may synergize with acute endothelin-1 inhibition of vasopressin-stimulated cAMP accumulation; Mus musculus [Strait 2007]
- essential role of Ca2+/calmodulin-regulated ACs in learning and memory; Drosophila sp. (in: flies) [Willoughby 2007]
- interaction between the N-terminus of AC5 and the guanine nucleotide exchange factor Ric8a provides a pathway to fine-tune AC5 activity via a Galphai mediated pathway; Rattus norvegicus [Wang 2007]
- involved in sensing high osmotic pressure; Myxococcus xanthus [Linder 2006]
- is an exotoxin; Pseudomonas aeruginosa, Bordetella pertussis, Bacillus anthracis [Sinha 2007]
- isoform-selective signaling complexes likely contribute to various functional consequences of cAMP elevation in vascular smooth muscle cells. AC1 isoform contributes to modulation of extracellular signal-regulated kinase signaling, proliferation, and control of cell division, whereas AC6, at least partly because of uncoupling of cAMP synthesis from cAMP breakdown, results in sustained cAMP accumulation, vasodilator-stimulated phosphoprotein phosphorylation, and control of cytoskeletal rearrangements that contribute to vascular arborization; Rattus norvegicus [Gros 2006]
- membrane transitions in cAMP strengthen the endothelial cell barrier, whereas the production of cAMP by soluble AC within the cytosol away from the membrane disrupts the endothelial cell barrier; synthetic construct [Sayner 2006]
- overexpression of AC1 in forebrain enhances long-term potentiation; Mus musculus [Willoughby 2007]
- restores adenylate cyclase activity in Escherichia coli knockout mutants; Sinorhizobium meliloti, Rhizobium etli, Aeromonas hydrophila, Prevotella ruminicola [Sinha 2007]
- sAC is localized to motile airway cilia and it contributes to the regulation of human airway ciliary beat frequency in conditions of changing intracellular CO2/HCO3- via production of cAMP; Homo sapiens [Schmid 2007]
- senses ional changes in the environment; Chlamydomonas reinhardtii [Linder 2006]
- shares high sequence similarity (approximately 62%) with the Drosophila AC39E, enzyme serves in biogenic amine signal transduction cascades and in higher brain functions that contribute to learning and memory of the bee; Apis mellifera [Wachten 2006]
- analysis (development of a fluorescence resonance energy transfer (FRET) sensor that functions both as a soluble cyclase and a reporter of complementation within the catalytic domain. There is a strong linear correlation between catalytic domain complementation and cyclase activity upon stimulation with forskolin and the Galphas subunit. The sensor is functional in live cells); Homo sapiens [Ritt 2016]
- analysis (technical problems of AC detection, some of which caused by poor quality-control of commercially supplied antibodies. Intracellular targeting of ACs may be isoform-specific and also dependent on the cellular context of expression); Mus musculus, Homo sapiens, Rattus norvegicus, Macaca sp. [Antoni 2006]
- analysis (the enzyme activity is useful as a marker for determination of G-protein-coupled receptor function mediating adenylyl cylcase activation by extracellular baculovirus particles, usage of this budded virus display system to detect G-protein-coupled receptor signaling, method development, overview); Homo sapiens [Sakihama 2008]
- drug development (AC1 is a potential drug target site to improve long-term remote memor); Mus musculus [Shan 2008]
- drug development (CyaA substantially contributes to the pathogenesis of whooping cough, catalytic site of CyaA possesses substantial conformational freedom to accommodate structurally diverse ligands, certain ligands bind to CyaA even in the absence of calmodulin, facilitating future inhibitor design); Bordetella pertussis [Goettle 2007]
- drug development (stable AC2-expressing CHODUKX cell line in which the generation of high expressing GPCR receptor/AC2 lines can retain their functional responsiveness and can provide pharmacological drug comparisons between the same host line for screening purposes and measurement of multiple cellular parameters); Rattus norvegicus [Nawoschik 2007]
- medicine (A2bR mediates signaling through AC-6 isoform, therapeutic implications for intestinal inflammation or diarrhea wherein A2bR is upregulated); Cricetulus griseus, Homo sapiens [Kolachala 2006]
- medicine (AC1 and AC8 involved in long-term memory and in N-methyl-D-aspartate-dependent long-term potentiation, AC1 and AC8 are not required for acute pain response. AC1 is the major Ca2+ sensor for N-methyl-D-aspartate receptor activation and excitotoxicity); Mus musculus [Watts 2007]
- medicine (AC5 is the major AC isoform mediating acute beta-adrenergic stimulation, AC5 plays a major role in L-type Ca2+ currents activation); Mus musculus [Rottlaender 2007]

References:
[Carricarte 1988] Carricarte, V.C.; Bianchini, G.M.; Muschietti, J.P.; Tellez-Inon, M.T.; Perticari, A.; Torres, N.; Flawia, M.M. Adenylate cyclase activity in a higher plant, alfalfa (Medicago sativa) (1988), Biochem. J., 249, 807-811.
[Kessin 1986] Kessin, R.H.; Franke, J. Secreted adenylate cyclase of Bordetella pertussis: calmodulin requirements and partial purification of two forms (1986), J. Bacteriol., 166, 290-296.
[Jayaswal 1985] Jayaswal, R.K.; Bressan, R.A.; Handa, A.K. Adenylate cyclase form the phytopathogenic fungus Alternaria solani (1985), FEMS Microbiol. Lett., 27, 313-318.
[Yeager 1985] Yeager, R.E.; Heideman, W.; Rosenberg, G.B.; Storm, D.R. Purification of the calmodulin-sensitive adenylate cyclase from bovine cerebral cortex (1985), Biochemistry, 24, 3776-3783.
[Wolff 1985] Wolff, J.; Cook, G.H. Microtubule-associated adenylate cyclase (1985), Biochim. Biophys. Acta, 844, 34-41.
[Cantore 1982] Cantore, M.L.; Passeron, S. Kinetic properties, solubilization, and molecular characterization of Mucor rouxii adenylate cyclase (1982), Arch. Biochem. Biophys., 219, 1-11.
[Kornblihtt 1981] Kornblihtt, A.R.; Flawia, M.M.; Torres, H.N. Manganese ion dependent adenylate cyclase activity in rat testes: purification and properties (1981), Biochemistry, 20, 1262-1267.
[Rodan 1980] Rodan, S.B.; Egan, J.J.; Golub, E.E.; Rodan, G.A. Comparison of bone and osteosarcoma adenylate cyclase. Partial purification of membranes and kinetic properties of enzyme (1980), Biochem. J., 185, 617-627.
[Braun 1991] Braun, T. Purification of soluble form of adenylyl cyclase from testes (1991), Methods Enzymol., 195, 130-136.
[Venter 1974] Venter, C.; Kaplan, N.O. A partial purification of the beta-adrenergic receptor adenylate cyclase complex by affinity chromatography to glass bead-immobilized isoproterenol (1974), Methods Enzymol., 38C, 187-191.
[Tang 1991] Tang, W.J.; Krupinski, J.; Gilman, A.G. Expression and characterization of calmodulin-activated (type I) adenylylcyclase (1991), J. Biol. Chem., 266, 8595-8603.
[Munier 1991] Munier, H.; Gilles, A.M.; Glaser, P.; Krin, E.; Danchin, A.; Sarfati, R.; Barzu, O. Isolation and characterization of catalytic and calmodulin-binding domains of Bordetella pertussis adenylate cyclase (1991), Eur. J. Biochem., 196, 469-474.
[Wolff 1980] Wolff, J.; Cook, G.H.; Goldhammer, A.R.; Berkkowitz, S.A. Calmodulin activates prokaryotic adenylate cyclase (1980), Proc. Natl. Acad. Sci. USA, 77, 3841-3844.
[Reddy 1989] Reddy, P.; Peterkofsky, A.; McKenney, K. Hyperexpression and purification of Escherichia coli adenylate cyclase using a vector designed for expression of lethal gene products (1989), Nucleic Acids Res., 17, 10473-10488.
[Wang 1991] Wang, P.; Storm, D.R. Purification and characterization of calmodulin-sensitive adenylyl cyclase from bovine brain (1991), Methods Enzymol., 195, 65-82.
[Bieger 2000] Bieger, B.; Essen, L.O. Crystallization and preliminary X-ray analysis of the catalytic domain of the adenylate cyclase GRESAG4.1 from Trypanosoma brucei (2000), Acta Crystallogr. Sect. D, 56, 359-362.
[Weber 2003] Weber, J.H.; Vishnyakov, A.; Hambach, K.; Schultz, A.; Schultz, J.E.; Linder, J.U. Adenylyl cyclases from Plasmodium, Paramecium and Tetrahymena are novel ion channel/enzyme fusion proteins (2003), Cell. Signal., 16, 115-125.
[Kanacher 2002] Kanacher, T.; Schultz, A.; Linder, J.U.; Schultz, J.E. A GAF-domain-regulated adenylyl cyclase from Anabaena is a self-activating cAMP switch (2002), EMBO J., 21, 3672-3680.
[Gallay 2004] Gallay, J.; Vincent, M.; Li de la Sierra, I.M.; Munier-Lehmann, H.; Renouard, M.; Sakamoto, H.; Barzu, O.; Gilles, A.M. Insight into the activation mechanism of Bordetella pertussis adenylate cyclase by calmodulin using fluorescence spectroscopy (2004), Eur. J. Biochem., 271, 821-833.
[Shenoy 2003] Shenoy, A.R.; Srinivasan, N.; Subramaniam, M.; Visweswariah, S.S. Mutational analysis of the Mycobacterium tuberculosis Rv1625c adenylyl cyclase: residues that confer nucleotide specificity contribute to dimerization (2003), FEBS Lett., 545, 253-259.
[Tellez-Sosa 2002] Tellez-Sosa, J.; Soberon, N.; Vega-Segura, A.; Torres-Marquez, M.E.; Cevallos, M.A. The Rhizobium etli cyaC product: characterization of a novel adenylate cyclase class (2002), J. Bacteriol., 184, 3560-3568.
[Kasahara 2001] Kasahara, M.; Unno, T.; Yashiro, K.; Ohmori, M. CyaG, a novel cyanobacterial adenylyl cyclase and a possible ancestor of mammalian guanylyl cyclases (2001), J. Biol. Chem., 276, 10564-10569.
[Reddy 2001] Reddy, S.K.; Kamireddi, M.; Dhanireddy, K.; Young, L.; Davis, A.; Reddy, P.T. Eukaryotic-like adenylyl cyclases in Mycobacterium tuberculosis H37Rv: cloning and characterization (2001), J. Biol. Chem., 276, 35141-35149.
[Lawrence 2002] Lawrence, A.J.; Coote, J.G.; Kazi, Y.F.; Lawrence, P.D.; MacDonald-Fyall, J.; Orr, B.M.; Parton, R.; Riehle, M.; Sinclair, J.; Young, J.; Price, N.C. A direct pyrophosphatase-coupled assay provides new insights into the activation of the secreted adenylate cyclase from Bordetella pertussis by calmodulin (2002), J. Biol. Chem., 277, 22289-22296.
[Litvin 2003] Litvin, T.N.; Kamenetsky, M.; Zarifyan, A.; Buck, J.; Levin, L.R. Kinetic Properties of "Soluble" Adenylyl Cyclase. Synergism between calcium and bicarbonate (2003), J. Biol. Chem., 278, 15922-15926.
[Muhia 2003] Muhia, D.K.; Swales, C.A.; Eckstein-Ludwig, U.; Saran, S.; Polley, S.D.; Kelly, J.M.; Schaap, P.; Krishna, S.; Baker, D.A. Multiple splice variants encode a novel adenylyl cyclase of possible plastid origin expressed in the sexual stage of the malaria parasite Plasmodium falciparum (2003), J. Biol. Chem., 278, 22014-22022.
[Tada 2001] Tada, T.; Sekimoto, H.; Ohmori, M. Biochemical characterization of an adenylate cyclase, CyaB1, in the cyanobacterium Anabaena sp. strain PCC 7120 (2001), J. Plant Res., 114, 387-394.
[Hatley 2001] Hatley, M.E.; Gilman, A.G.; Sunahara, R.K. Expression, purification, and assay of cytosolic (catalytic) domains of membrane-bound mammalian adenylyl cyclases (2001), Methods Enzymol., 345, 127-140.
[Tesmer 1999] Tesmer, J.J.G.; Sunahara, R.K.; Johnson, R.A.; Gosselin, G.; Gilman, A.G.; Sprang, S.R. Two-metal-ion catalysis in adenylyl cyclase (1999), Science, 285, 756-760.
[Smith 2006] Smith, N.; Kim, S.K.; Reddy, P.T.; Gallagher, D.T. Crystallization of the class IV adenylyl cyclase from Yersinia pestis (2006), Acta Crystallogr. Sect. F, 62, 200-204.
[Beltran 2007] Beltran, C.; Vacquier, V.D.; Moy, G.; Chen, Y.; Buck, J.; Levin, L.R.; Darszon, A. Particulate and soluble adenylyl cyclases participate in the sperm acrosome reaction (2007), Biochem. Biophys. Res. Commun., 358, 1128-1135.
[Hammer 2006] Hammer, A.; Hodgson, D.R.; Cann, M.J. Regulation of prokaryotic adenylyl cyclases by CO2 (2006), Biochem. J., 396, 215-218.
[Wang 2007] Wang, S.C.; Lai, H.L.; Chiu, Y.T.; Ou, R.; Huang, C.L.; Chern, Y. Regulation of type V adenylate cyclase by Ric8a, a guanine nucleotide exchange factor (2007), Biochem. J., 406, 383-388.
[Sayner 2006] Sayner, S.; Stevens, T. Soluble adenylate cyclase reveals the significance of compartmentalized cAMP on endothelial cell barrier function (2006), Biochem. Soc. Trans., 34, 492-494.
[Kolachala 2006] Kolachala, V.L.; Obertone, T.S.; Wang, L.; Merlin, D.; Sitaraman, S.V. Adenosine 2b receptor (A2bR) signals through adenylate cyclase (AC) 6 isoform in the intestinal epithelial cells (2006), Biochim. Biophys. Acta, 1760, 1102-1108.
[Strait 2007] Strait, K.A.; Stricklett, P.K.; Kohan, D.E. Altered collecting duct adenylyl cyclase content in collecting duct endothelin-1 knockout mice (2007), BMC Nephrol., 8, 8.
[Baudouin-Legros 2008] Baudouin-Legros, M.; Hamdaoui, N.; Borot, F.; Fritsch, J.; Ollero, M.; Planelles, G.; Edelman, A. Control of Basal CFTR Gene Expression by Bicarbonate-Sensitive Adenylyl Cyclase in Human Pulmonary Cells (2008), Cell. Physiol. Biochem., 21, 75-86.
[Linder 2006] Linder, J.U. Class III adenylyl cyclases: molecular mechanisms of catalysis and regulation (2006), Cell. Mol. Life Sci., 63, 1736-1751.
[Gros 2006] Gros, R.; Ding, Q.; Chorazyczewski, J.; Pickering, J.G.; Limbird, L.E.; Feldman, R.D. Adenylyl cyclase isoform-selective regulation of vascular smooth muscle proliferation and cytoskeletal reorganization (2006), Circ. Res., 99, 845-852.
[Abdel Motaal 2006] Abdel Motaal, A.; Tews, I.; Schultz, J.E.; Linder, J.U. Fatty acid regulation of adenylyl cyclase Rv2212 from Mycobacterium tuberculosis H37Rv (2006), FEBS J., 273, 4219-4228.
[Linder 2007] Linder, J.U.; Bruder, S.; Schultz, A.; Schultz, J.E. Changes in purine specificity in tandem GAF chimeras from cyanobacterial cyaB1 adenylate cyclase and rat phosphodiesterase 2 (2007), FEBS J., 274, 1514-1523.
[Shenoy 2006] Shenoy, A.R.; Visweswariah, S.S. Mycobacterial adenylyl cyclases: biochemical diversity and structural plasticity (2006), FEBS Lett., 580, 3344-3352.
[Perez Vidakovics 2006] Perez Vidakovics, M.L.; Lamberti, Y.; van der Pol, W.L.; Yantorno, O.; Rodriguez, M.E. Adenylate cyclase influences filamentous haemagglutinin-mediated attachment of Bordetella pertussis to epithelial alveolar cells (2006), FEMS Immunol. Med. Microbiol., 48, 140-147.
[Gao 2007] Gao, X.; Sadana, R.; Dessauer, C.W.; Patel, T.B. Conditional stimulation of type V and VI adenylyl cyclases by G protein betagamma subunits (2007), J. Biol. Chem., 282, 294-302.
[Willoughby 2006] Willoughby, D.; Cooper, D.M. Ca2+ stimulation of adenylyl cyclase generates dynamic oscillations in cyclic AMP (2006), J. Cell Sci., 119, 828-836.
[Bishop 2007] Bishop, G.A.; Berbari, N.F.; Lewis, J.; Mykytyn, K. Type III adenylyl cyclase localizes to primary cilia throughout the adult mouse brain (2007), J. Comp. Neurol., 505, 562-571.
[Schmid 2007] Schmid, A.; Sutto, Z.; Nlend, M.C.; Horvath, G.; Schmid, N.; Buck, J.; Levin, L.R.; Conner, G.E.; Fregien, N.; Salathe, M. Soluble adenylyl cyclase is localized to cilia and contributes to ciliary beat frequency regulation via production of cAMP (2007), J. Gen. Physiol., 130, 99-109.
[Gallagher 2006] Gallagher, D.T.; Smith, N.N.; Kim, S.K.; Heroux, A.; Robinson, H.; Reddy, P.T. Structure of the class IV adenylyl cyclase reveals a novel fold (2006), J. Mol. Biol., 362, 114-122.
[Findeisen 2007] Findeisen, F.; Linder, J.U.; Schultz, A.; Schultz, J.E.; Bruegger, B.; Wieland, F.; Sinning, I.; Tews, I. The structure of the regulatory domain of the adenylyl cyclase Rv1264 from Mycobacterium tuberculosis with bound oleic acid (2007), J. Mol. Biol., 369, 1282-1295.
[Wachten 2006] Wachten, S.; Schlenstedt, J.; Gauss, R.; Baumann, A. Molecular identification and functional characterization of an adenylyl cyclase from the honeybee (2006), J. Neurochem., 96, 1580-1590.
[Rottlaender 2007] Rottlaender, D.; Matthes, J.; Vatner, S.F.; Seifert, R.; Herzig, S. Functional adenylyl cyclase inhibition in murine cardiomyocytes by 2(3)-O-(N-methylanthraniloyl)-guanosine 5-[gamma-thio]triphosphate (2007), J. Pharmacol. Exp. Ther., 321, 608-615.
[Nawoschik 2007] Nawoschik, S.P.; Olsen, M.; Smith, D.L.; Khawaja, X. Stable expression of adenylyl cyclase 2 leads to the functional rescue of human 5-HT6 receptor in a CHODUKX cell line (2007), J. Pharmacol. Toxicol. Methods, 55, 323-331.
[Mattick 2007] Mattick, P.; Parrington, J.; Odia, E.; Simpson, A.; Collins, T.; Terrar, D. Ca2+-stimulated adenylyl cyclase isoform AC1 is preferentially expressed in guinea-pig sino-atrial node cells and modulates the I(f) pacemaker current (2007), J. Physiol., 582, 1195-1203.
[Watts 2007] Watts, V.J. Adenylyl cyclase isoforms as novel therapeutic targets: an exciting example of excitotoxicity neuroprotection (2007), Mol. Interv., 7, 70-73.
[Goettle 2007] Goettle, M.; Dove, S.; Steindel, P.; Shen, Y.; Tang, W.J.; Geduhn, J.; Koenig, B.; Seifert, R. Molecular analysis of the interaction of Bordetella pertussis adenylyl cyclase with fluorescent nucleotides (2007), Mol. Pharmacol., 72, 526-535.
[Antoni 2006] Antoni, F.A.; Wiegand, U.K.; Black, J.; Simpson, J. Cellular localisation of adenylyl cyclase: a post-genome perspective (2006), Neurochem. Res., 31, 287-295.
[Willoughby 2007] Willoughby, D.; Cooper, D.M. Organization and Ca2+ regulation of adenylyl cyclases in cAMP microdomains (2007), Physiol. Rev., 87, 965-1010.
[Sinha 2007] Sinha, S.C.; Sprang, S.R. Structure, mechanism, regulation and evolution of class III nucleotidyl cyclases (2007), Rev. Physiol. Biochem. Pharmacol., 157, 105-140.
[Cooper 2006] Cooper, D.M.; Crossthwaite, A.J. Higher-order organization and regulation of adenylyl cyclases (2006), Trends Pharmacol. Sci., 27, 426-431.
[Linder 2008] Linder, J.U. Structure-function relationships in Escherichia coli adenylate cyclase (2008), Biochem. J., 415, 449-454.
[Eyler 2008] Eyler, C.E.; Jackson, T.; Elliott, L.E.; De Castro, L.M.; Jonassaint, J.; Ashley-Koch, A.; Telen, M.J. beta2-Adrenergic receptor and adenylate cyclase gene polymorphisms affect sickle red cell adhesion (2008), Br. J. Haematol., 141, 105-108.
[Ichikawa 2009] Ichikawa, S.; Koller, D.L.; Curry, L.R.; Lai, D.; Xuei, X.; Edenberg, H.J.; Hui, S.L.; Peacock, M.; Foroud, T.; Econs, M.J. Association of adenylate cyclase 10 (ADCY10) polymorphisms and bone mineral density in healthy adults (2009), Calcif. Tissue Int., 84, 97-102.
[Thangavel 2009] Thangavel, M.; Liu, X.; Sun, S.Q.; Kaminsky, J.; Ostrom, R.S. The C1 and C2 domains target human type 6 adenylyl cyclase to lipid rafts and caveolae (2009), Cell. Signal., 21, 301-308.
[Kamerewerd 2008] Kamerewerd, J.; Jansson, M.; Nowrousian, M.; Poeggeler, S.; Kueck, U. Three alpha-subunits of heterotrimeric G proteins and an adenylyl cyclase have distinct roles in fruiting body development in the homothallic fungus Sordaria macrospora (2008), Genetics, 180, 191-206.
[Mann 2008] Mann, L.; Heldman, E.; Shaltiel, G.; Belmaker, R.H.; Agam, G. Lithium preferentially inhibits adenylyl cyclase V and VII isoforms (2008), Int. J. Neuropsychopharmacol., 11, 533-539.
[Buboltz 2008] Buboltz, A.M.; Nicholson, T.L.; Parette, M.R.; Hester, S.E.; Parkhill, J.; Harvill, E.T. Replacement of adenylate cyclase toxin in a lineage of Bordetella bronchiseptica (2008), J. Bacteriol., 190, 5502-5511.
[Jiang 2008] Jiang, L.I.; Collins, J.; Davis, R.; Fraser, I.D.; Sternweis, P.C. Regulation of cAMP responses by the G12/13 pathway converges on adenylyl cyclase VII (2008), J. Biol. Chem., 283, 23429-23439.
[Gao 2008a] Gao, M.H.; Tang, T.; Guo, T.; Miyanohara, A.; Yajima, T.; Pestonjamasp, K.; Feramisco, J.R.; Hammond, H.K. Adenylyl cyclase type VI increases Akt activity and phospholamban phosphorylation in cardiac myocytes (2008), J. Biol. Chem., 283, 33527-33535.
[Sakihama 2008] Sakihama, T.; Masuda, K.; Sato, T.; Doi, T.; Kodama, T.; Hamakubo, T. Functional reconstitution of G-protein-coupled receptor-mediated adenylyl cyclase activation by a baculoviral co-display system (2008), J. Biotechnol., 135, 28-33.
[Tovey 2008] Tovey, S.C.; Dedos, S.G.; Taylor, E.J.; Church, J.E.; Taylor, C.W. Selective coupling of type 6 adenylyl cyclase with type 2 IP3 receptors mediates direct sensitization of IP3 receptors by cAMP (2008), J. Cell Biol., 183, 297-311.
[Schlicker 2008] Schlicker, C.; Rauch, A.; Hess, K.C.; Kachholz, B.; Levin, L.R.; Buck, J.; Steegborn, C. Structure-based development of novel adenylyl cyclase inhibitors (2008), J. Med. Chem., 51, 4456-4464.
[Jackson 2009] Jackson, C.R.; Chaurasia, S.S.; Zhou, H.; Haque, R.; Storm, D.R.; Michael Iuvone, P. Essential roles of dopamine D4 receptors and the type 1 adenylyl cyclase in photic control of cyclic AMP in photoreceptor cells (2009), J. Neurochem., 109, 148-157.
[Shan 2008] Shan, Q.; Chan, G.C.; Storm, D.R. Type 1 adenylyl cyclase is essential for maintenance of remote contextual fear memory (2008), J. Neurosci., 28, 12864-12867.
[Martin 2009] Martin, A.C.; Willoughby, D.; Ciruela, A.; Ayling, L.J.; Pagano, M.; Wachten, S.; Tengholm, A.; Cooper, D.M. Capacitative Ca2+ entry via Orai1 and STIM1 regulates adenylyl cyclase type 8 (2009), Mol. Pharmacol., 75, 830-842.
[Farrell 2008b] Farrell, J.; Ramos, L.; Tresguerres, M.; Kamenetsky, M.; Levin, L.R.; Buck, J. Somatic soluble adenylyl cyclase isoforms are unaffected in Sacy tm1Lex/Sacy tm1Lex knockout mice (2008), PLoS ONE, 3, e3251.
[Suryanarayana 2009] Suryanarayana, S.; Goettle, M.; Huebner, M.; Gille, A.; Mou, T.C.; Sprang, S.R.; Richter, M.; Seifert, R. Differential inhibition of various adenylyl cyclase isoforms and soluble guanylyl cyclase by 2,3-O-(2,4,6-trinitrophenyl)-substituted nucleoside 5-triphosphates (2009), J. Pharmacol. Exp. Ther., 330, 687-695.
[Stierl 2011] Stierl, M.; Stumpf, P.; Udwari, D.; Gueta, R.; Hagedorn, R.; Losi, A.; Gaertner, W.; Petereit, L.; Efetova, M.; Schwarzel, M.; Oertner, T.G.; Nagel, G.; Hegemann, P. Light modulation of cellular cAMP by a small bacterial photoactivated adenylyl cyclase, bPAC, of the soil bacterium Beggiatoa (2011), J. Biol. Chem., 286, 1181-1188.
[Gallagher 2011] Gallagher, D.T.; Kim, S.K.; Robinson, H.; Reddy, P.T. Active-site structure of class IV adenylyl cyclase and transphyletic mechanism (2011), J. Mol. Biol., 405, 787-803.
[Fulcher 2010] Fulcher, N.B.; Holliday, P.M.; Klem, E.; Cann, M.J.; Wolfgang, M.C. The Pseudomonas aeruginosa Chp chemosensory system regulates intracellular cAMP levels by modulating adenylate cyclase activity (2010), Mol. Microbiol., 76, 889-904.
[Selwa 2014] Selwa, E.; Davi, M.; Chenal, A.; Sotomayor-Perez, A.C.; Ladant, D.; Malliavin, T.E. Allosteric activation of Bordetella pertussis adenylyl cyclase by calmodulin: molecular dynamics and mutagenesis studies (2014), J. Biol. Chem., 289, 21131-21141.
[Topal 2012] Topal, H.; Fulcher, N.B.; Bitterman, J.; Salazar, E.; Buck, J.; Levin, L.R.; Cann, M.J.; Wolfgang, M.C.; Steegborn, C. Crystal structure and regulation mechanisms of the CyaB adenylyl cyclase from the human pathogen Pseudomonas aeruginosa (2012), J. Mol. Biol., 416, 271-286.
[Salazar 2012] Salazar, E.; Bank, E.M.; Ramsey, N.; Hess, K.C.; Deitsch, K.W.; Levin, L.R.; Buck, J. Characterization of Plasmodium falciparum adenylyl cyclase-beta and its role in erythrocytic stage parasites (2012), PLoS ONE, 7, e39769.
[Kleinboelting 2014] Kleinboelting, S.; Diaz, A.; Moniot, S.; van den Heuvel, J.; Weyand, M.; Levin, L.R.; Buck, J.; Steegborn, C. Crystal structures of human soluble adenylyl cyclase reveal mechanisms of catalysis and of its activation through bicarbonate (2014), Proc. Natl. Acad. Sci. USA, 111, 3727-3732.
[Etzl 2018] Etzl, S.; Lindner, R.; Nelson, M.D.; Winkler, A. Structure-guided design and functional characterization of an artificial red light-regulated guanylate/adenylate cyclase for optogenetic applications (2018), J. Biol. Chem., 293, 9078-9089 .
[Penzkofer 2015] Penzkofer, A.; Tanwar, M.; Veetil, S.; Kateriya, S. Photo-dynamics of photoactivated adenylyl cyclase TpPAC from the spirochete bacterium Turneriella parva strain HT (2015), J. Photochem. Photobiol. B, 153, 90-102 .
[Ritt 2016] Ritt, M.; Sivaramakrishnan, S. Correlation between activity and domain complementation in adenylyl cyclase demonstrated with a novel fluorescence resonance energy transfer sensor (2016), Mol. Pharmacol., 89, 407-412 .
[Scheib 2018] Scheib, U.; Broser, M.; Constantin, O.M.; Yang, S.; Gao, S.; Mukherjee, S.; Stehfest, K.; Nagel, G.; Gee, C.E.; Hegemann, P5 Rhodopsin-cyclases for photocontrol of cGMP/cAMP and 2.3 A structure of the adenylyl cyclase domain (2018), Nat. Commun., 9, 2046 .
[Zhou 2016] Zhou, Z.; Tanaka, K.; Matsunaga, S.; Iseki, M.; Watanabe, M.; Matsuki, N.; Ikegaya, Y.; Koyama, R. Photoactivated adenylyl cyclase (PAC) reveals novel mechanisms underlying cAMP-dependent axonal morphogenesis (2016), Sci. Rep., 5, 19679 .